Rtkn2 (MGI:MGI:2158417)
Organism: Mus musculus
Type: Gene Ontology causal activity model

Annotated activities:
- Rtkn2 has no recorded molecular function [no data found: GO_REF:0000015]
- Rtkn2 acts causally upstream of or within positive regulation of cell population proliferation [direct assay: PMID 11740862]
- Rtkn2 acts causally upstream of or within hemopoiesis [direct assay: PMID 11740862]
Other statements:
- Rtkn2 (located in plasma membrane) [direct assay: PMID 11740862]